BP-1-102
Homo sapiens, Comparative Toxicogenomics Database, MeSH C000595192

BP-1-102 analog results in decreased expression of protein:
- BCL2, BCL2L1, BIRC5, CCND1, MCL1, MYC (PMID 26088127)

Interactions in context:
- BP-1-102 analog inhibits the reaction [STAT3 protein binds to BCL2 promoter] (PMID 26088127)
- BP-1-102 analog inhibits the reaction [STAT3 protein binds to BIRC5 promoter] (PMID 26088127)
- BP-1-102 analog inhibits the reaction [IL6 protein results in increased phosphorylation of STAT3 protein] (PMID 26088127)
- BP-1-102 analog inhibits the reaction [STAT3 protein binds to NOS2 promoter] (PMID 26088127)
- BP-1-102 analog results in decreased phosphorylation of and results in decreased activity of STAT3 protein (PMID 26088127)
- BP-1-102 results in decreased phosphorylation of and results in decreased activity of STAT3 protein (PMID 26088127)

Effects on cell and tissue processes:
- BP-1-102 analog results in increased phosphatidylserine exposure on apoptotic cell surface, in Neuroglia, Cell Line, Tumor (PMID 26088127)
- BP-1-102 analog results in increased phosphatidylserine exposure on apoptotic cell surface, in Mammary Glands, Human, Cell Line, Tumor (PMID 26088127)
- BP-1-102 analog results in increased positive regulation of cell death, in Neuroglia, Cell Line, Tumor (PMID 26088127)
- BP-1-102 analog results in increased positive regulation of cell death, in Mammary Glands, Human, Cell Line, Tumor (PMID 26088127)
- BP-1-102 analog results in increased positive regulation of cell death, in Prostate, Cell Line, Tumor (PMID 26088127)
- BP-1-102 analog results in increased positive regulation of cell death, in Pancreas, Cell Line, Tumor (PMID 26088127)
- BP-1-102 analog results in increased positive regulation of cell death, in Ovary, Cell Line, Tumor (PMID 26088127)
- BP-1-102 analog results in decreased positive regulation of cell migration, in Neuroglia, Cell Line, Tumor (PMID 26088127)
- BP-1-102 analog results in decreased positive regulation of cell migration, in Mammary Glands, Human, Cell Line, Tumor (PMID 26088127)
- BP-1-102 analog results in decreased positive regulation of cell migration, in Prostate, Cell Line, Tumor (PMID 26088127)
- BP-1-102 analog results in decreased positive regulation of cell population proliferation, in Neuroglia, Cell Line, Tumor (PMID 26088127)
- BP-1-102 analog results in decreased positive regulation of cell population proliferation, in Mammary Glands, Human, Cell Line, Tumor (PMID 26088127)
- BP-1-102 analog results in decreased positive regulation of mitotic cell cycle, in Neuroglia, Cell Line, Tumor (PMID 26088127)
- BP-1-102 analog results in decreased positive regulation of mitotic cell cycle, in Mammary Glands, Human, Cell Line, Tumor (PMID 26088127)
